uncharacterized sulfatase
KEGG ortholog K01138
EC: 3.1.6.-

[Functional classification]
KEGG Orthology (KO) > Not Included in Pathway or Brite > Unclassified: metabolism > Enzymes with EC numbers

[Genes in model organisms]
Escherichia coli K-12 MG1655: ydeN, yidJ

[Cross-references]
COG: COG3119

[References]
Schirmer A and Kolter R. Computational analysis of bacterial sulfatases and their modifying enzymes. Chem Biol 5:R181-6 (1998) PMID:9710560
